CYP11B2, cytochrome P450, family 11, subfamily B, polypeptide 2 (Homo sapiens)
============================================================

Lipid-related gene in the LIPID MAPS Proteome Database (LMP001581). Gene ID 1585. UniProt P19099.

Synonyms: ALDOS; CPN2; CYP11B; CYP11BL; CYPXIB2; P-450C18; P450C18; P450aldo
Alternate names: cytochrome P450 11B2, mitochondrial; cytochrome P-450C18; aldosterone synthase; cytochrome P-450Aldo; steroid 11-beta-monooxygenase; steroid 11-beta/18-hydroxylase; aldosterone-synthesizing enzyme; steroid 18-hydroxylase, aldosterone synthase, P450C18, P450aldo; mitochondrial cytochrome P450, family 11, subfamily B, polypeptide 2; cytochrome P450, subfamily XIB (steroid 11-beta-hydroxylase), polypeptide 2
Map Location: 8q21-q22
EC Number: 1.14.15.4
Summary: This gene encodes a member of the cytochrome P450 superfamily of enzymes. The cytochrome P450 proteins are monooxygenases which catalyze many reactions involved in drug metabolism and synthesis of cholesterol, steroids and other lipids. This protein localizes to the mitochondrial inner membrane. The enzyme has steroid 18-hydroxylase activity to synthesize aldosterone and 18-oxocortisol as well as steroid 11 beta-hydroxylase activity. Mutations in this gene cause corticosterone methyl oxidase deficiency. [provided by RefSeq, Jul 2008]
Catalytic Activity: A steroid + 2 reduced adrenodoxin + O(2) + 2 H(+) = an 11-beta- hydroxysteroid + 2 oxidized adrenodoxin + H(2)O.
Catalytic Activity: Corticosterone + 2 reduced adrenodoxin + O(2) + 2 H(+) = 18-hydroxycorticosterone + 2 oxidized adrenodoxin + H(2)O.
Cofactor: Name=heme; Xref=ChEBI
Disease: Corticosterone methyloxidase 1 deficiency (CMO-1 deficiency) [MIM
Disease: Corticosterone methyloxidase 2 deficiency (CMO-2 deficiency) [MIM
Disease: Familial hyperaldosteronism 1 (FH1) [MIM
Function: Preferentially catalyzes the conversion of 11- deoxycorticosterone to aldosterone via corticosterone and 18- hydroxycorticosterone.
Similarity: Belongs to the cytochrome P450 family.
Subcellular Location: Mitochondrion membrane.
KEGG pathways: Steroid hormone biosynthesis
BioCyc pathways: mineralocorticoid biosynthesis
GO function: corticosterone 18-monooxygenase activity (IEA); heme binding (IDA); iron ion binding (IEA); steroid 11-beta-monooxygenase activity (IDA)
GO process: aldosterone biosynthetic process (IDA); C21-steroid hormone biosynthetic process (IDA); cellular response to hormone stimulus (IEP); cellular response to potassium ion (IEP); cortisol biosynthetic process (IMP); mineralocorticoid biosynthetic process (TAS); potassium ion homeostasis (IMP); regulation of blood volume by renal aldosterone (IMP); renal water homeostasis (IC); small molecule metabolic process (TAS); sodium ion homeostasis (IMP); steroid metabolic process (TAS); sterol metabolic process (TAS); xenobiotic metabolic process (TAS)
GO component: mitochondrial inner membrane (IC); mitochondrion (IDA)
Domains: Cytochrome P450; Cytochrome P450, conserved site; Cytochrome P450, mitochondrial